Pathway figure: Multi-Organ Crosstalk with Endocrine Pancreas: A Focus on How Gut Microbiota Shapes Pancreatic Beta-Cells
Paper: Multi-Organ Crosstalk with Endocrine Pancreas: A Focus on How Gut Microbiota Shapes Pancreatic Beta-Cells. Elisa Fernández-Millán, et al. Biomolecules. 2022 Jan;12(1):104. PMC8773909, F2
Automatic matches of the figure's words to Homo sapiens gene names (unchecked): FFAR2, HSPG2, PLCE1, PLCZ1, PLCB1, PLCB2, PLCB3, PLCB4, PLCD1, PLCD3, PLCD4, PLCG1, PLCG2, PRRT2, PRKCA, PRKCB, PRKCD, PRKCE, PRKCG, PRKCH, PRKCI, PRKCQ, PRKCZ, PRKD3, GAL, GALP, PRKAR1A, PRKAR1B, PRKAR2A, PRKAR2B, PRKACA, PRKACB, PRKACG, FFAR3

Caption: Effect of the different SCFAs on the different receptors in pancreatic beta cells regulating insulin secretion. Both GPR43 and GPR41 are GPCRs acting through two alternative pathways; Gαq and with the concomitant activation of phospholipase C (PLC) with the hydrolysis of PIP2 into diacylglycerol (DAG) and inositol triphosphate (IP3). DAG is able to activate protein kinase C (PKC) and IP3 goes to the endoplasmic reticulum to stimulate IP3 receptors and permit Ca2+ exit to the cytosol, where it can activate PKC. This signaling pathway activates insulin secretion. However, the alternative pathway, through Gαi is able to inactivate adenylate cyclase, decreasing the level of cAMP, not permitting the activation of protein A (PKA) which facilitates insulin secretion. Then, GPR43 has alternative signaling and GPR41 presents an inhibitory effect on insulin secretion in pancreatic beta cells. Furthermore, it is represented in the figure the differential ligand preference of SCFAs to the two different receptors.
